Bco2: innate immunity interactions
Curated in InnateDB. Organism: Mus musculus.

Bco2 interacts with Irf8 (physical association; Bco2 dna). chromatin immunoprecipitation array, macrophage, ascites, PMID 21731497